Cleavage and Polyadenylation Complex (Cleavage and Polyadenylation Complex [nucleoplasm])
Signalling relations curated in SPIKE. Organism: Homo sapiens.
Generated from Reactome Cleavage_and_Polyadenylation_Complex__nucleoplasm_1. Matched to Reactome mRNA 3'-end cleavage factor [nucleoplasm]

Complex with members: CPSF, CF I, PAPOLA, PABPN1, CstF, CF II
Member of: Spliceosomal active C complex with lariat containi (complex)